MNXR158817: N, N-Dimethylglycine:Electron-Transfer Flavoprotein Oxidoreductase (Demethylating)

Reaction: formaldehyde + H(+) + sarcosine + NADPH = N,N-dimethylglycine + NADP(+) + H2O
Mass and charge balanced.
Compounds:
- formaldehyde (MNXM1364673; chebi:16842), CH2O, charge 0, SMILES [H]C([H])=O
- H(+) (MNXM1; mnx:PROTON), H, charge 1, SMILES [H+]
- sarcosine (MNXM300; chebi:57433), C3H7NO2, charge 0, SMILES C[NH2+]CC(=O)[O-]
- NADPH (MNXM738702; chebi:57783), C21H26N7O17P3, charge -4, SMILES NC(=O)C1=CN([C@@H]2O[C@H](COP(=O)([O-])OP(=O)([O-])OC[C@H]3O[C@@H](N4C=NC5=C4N=CN=C5N)[C@H](OP(=O)([O-])[O-])[C@@H]3O)[C@@H](O)[C@H]2O)C=CC1
- N,N-dimethylglycine (MNXM464; chebi:58251), C4H9NO2, charge 0, SMILES C[NH+](C)CC(=O)[O-]
- NADP(+) (MNXM5; chebi:58349), C21H25N7O17P3, charge -3, SMILES NC(=O)C1=CC=C[N+]([C@@H]2O[C@H](COP(=O)([O-])OP(=O)([O-])OC[C@H]3O[C@@H](N4C=NC5=C4N=CN=C5N)[C@H](OP(=O)([O-])[O-])[C@@H]3O)[C@@H](O)[C@H]2O)=C1
- H2O (WATER; mnx:WATER), H2O, charge 0, SMILES [H]O[H]

The same reaction in each source database:
- BiGG HMR_4700 (N, N-Dimethylglycine:Electron-Transfer Flavoprotein Oxidoreductase (Demethylating)): H2O H2O + Nicotinamide adenine dinucleotide phosphate + N,N-Dimethylglycine = Formaldehyde + H+ + Nicotinamide adenine dinucleotide phosphate - reduced + Sarcosine C3H7NO2
- VMH HMR_4700: h + Nicotinamide adenine dinucleotide phosphate - reduced + formaldehyde + Sarcosine => Water + Nicotinamide adenine dinucleotide phosphate + N,N-dimethylglycine
